Fpgs (MGI:MGI:95576)
Organism: Mus musculus
Type: Gene Ontology causal activity model

Other statements:
- Fpgs (located in mitochondrion (part of brain)) [high throughput direct assay: PMID 14651853]
- Fpgs (located in mitochondrion (part of liver)) [high throughput direct assay: PMID 14651853]
- Fpgs (located in mitochondrion (part of metanephros)) [high throughput direct assay: PMID 14651853]
- Fpgs (located in mitochondrion) [high throughput direct assay: PMID 18614015]